IKAROS is required for the measured response of NOTCH target genes upon external NOTCH signaling
IKAROS is required for the measured response of NOTCH target genes upon external NOTCH signaling. Maud Lemarié, et al. PLoS Genet. 2021 Mar;17(3):e1009478. PMC8026084, F9

This model summarizes the contribution of IKAROS in the regulation of NOTCH target genes. Two groups of genes were identified and investigated: genes overexpressed when IKAROS is absent and the NOTCH pathway is induced (‘additive effect’, left panel); and genes downregulated by the absence of IKAROS combined to the NOTCH pathway induction (‘desensitize effect’, right panel). Based on the results presented in here, IKAROS and NuRD are first and foremost required for priming and transcriptional poised chromatin organization of these genes. Both, additive as well as desensitize genes share common regulation when IKAROS is present and the NOTCH pathway is not induced (A1, D1). IKAROS then binds chromatin and establishes competence for CHD4/NuRD (CHD4) and EZH2/PRC2 (EZH2) recruitment. H3K27me3, which is produced by the methyltransferase EZH2, marks the chromatin of Cdkn1a, Prdm16 and Nrarp, but not the chromatin of the transcriptionally active Tp53 gene. Whether EZH2 is recruited or the H3K27me3 mark removed rapidly from this transcriptionally active gene, is not known. H3K4me3, which results from the activity of MLL/SETD1 methyltransferases, also characterizes the four target genes when IKAROS is present and the NOTCH pathway is not induced. Together, H3K27me3 with H3K4me3 typify bivalent chromatin associated to many primed genes and transcription poised organization. In the absence of IKAROS and/or induction of NOTCH (A2-A4 and D2-D4), the chromatin association of IKAROS and CHD4/NuRD can hinder efficient/optimal recruitment of BRG1/BAF and restrict transcriptional enhancement; the substantial recruitment of CHD4/NuRD to chromatin requires IKAROS but can be further enhanced upon NOTCH activation (NICD might also interact with NuRD []); the high expression or overexpression of additive and desensitize genes is associated with increasing H3K79me2, which is deposited by DOT1L and is associated to the transcriptional elongation machinery. The regulation of additive and desensitized gene differs in the ratio between the H3K27me3 and H3K4me3 that characterizes their chromatin upon NOTCH pathway induction and/or the absence of IKAROS. In summary, the regulation of these genes is similar in IKAROS expressing cells prior to NOTCH pathway induction. After NOTCH induction, the regulation of additive genes and desensitize genes diverge. Thus, we propose that IKAROS is a pioneer transcription factor granting chromatin organisation and competence for gene expression, which are critical for rapid and physiological transcription induction upon signaling. Grey line: gene TSS (transcriptional start site); Ik: IKAROS; green arrows: active transcription, which is proportional to the size of the arrow; orange filled dot; histone H3K27me3; light green filled dot histone H3K4me3; dark green filled dot: histone H3K79me2;?: unknown additional factors.

Possible Homo sapiens genes, matched automatically to the figure's text: EZH2, CHD4, IK, DOT1L
